Grape Seed Proanthocyanidins
Rattus norvegicus, Comparative Toxicogenomics Database, MeSH C511402

Grape Seed Proanthocyanidins affects the expression of protein:
- Ckb, Efhd2, Eno1, Eno2, Gfap, Hspa8, Hspd1, Nefl, Nefm, Vim, Ywhae (PMID 16414080)

Grape Seed Proanthocyanidins results in decreased activity of protein:
- Cyp19a1 (PMID 18534843)
- Cyp2e1 (PMID 11330834)

Interactions in context:
- Grape Seed Proanthocyanidins inhibits the reaction [aristolochic acid I results in decreased expression of AKT1 mRNA] (PMID 35850572)
- Grape Seed Proanthocyanidins inhibits the reaction [aristolochic acid I results in decreased expression of AKT1 protein] (PMID 35850572)
- Grape Seed Proanthocyanidins inhibits the reaction [aristolochic acid I results in decreased expression of BAX protein] (PMID 35850572)
- Grape Seed Proanthocyanidins inhibits the reaction [aristolochic acid I results in increased expression of BAX mRNA] (PMID 35850572)
- Grape Seed Proanthocyanidins inhibits the reaction [Cisplatin results in increased expression of BAX protein] (PMID 28371137)
- Grape Seed Proanthocyanidins inhibits the reaction [Lead results in increased expression of BAX protein] (PMID 29630945)
- Grape Seed Proanthocyanidins inhibits the reaction [Nickel results in increased expression of BAX protein] (PMID 21417627)
- Grape Seed Proanthocyanidins inhibits the reaction [aristolochic acid I results in decreased expression of BCL2 mRNA] (PMID 35850572)
- Grape Seed Proanthocyanidins inhibits the reaction [aristolochic acid I results in decreased expression of BCL2 protein] (PMID 35850572)
- Grape Seed Proanthocyanidins inhibits the reaction [Cisplatin results in decreased expression of BCL2 protein] (PMID 28371137)
- Grape Seed Proanthocyanidins inhibits the reaction [Lead results in decreased expression of BCL2 protein] (PMID 29630945)
- Grape Seed Proanthocyanidins inhibits the reaction [Lead results in decreased expression of BCL2L1 protein] (PMID 29630945)
- Grape Seed Proanthocyanidins inhibits the reaction [aristolochic acid I results in increased expression of CASP3 mRNA] (PMID 35850572)
- Grape Seed Proanthocyanidins inhibits the reaction [aristolochic acid I results in increased expression of CASP3 protein] (PMID 35850572)
- Grape Seed Proanthocyanidins inhibits the reaction [aristolochic acid I results in increased expression of CASP9 mRNA] (PMID 35850572)
- Grape Seed Proanthocyanidins inhibits the reaction [aristolochic acid I results in increased expression of CASP9 protein] (PMID 35850572)
- Grape Seed Proanthocyanidins inhibits the reaction [[Cadmium Chloride results in increased abundance of Cadmium] which results in decreased activity of CAT protein] (PMID 26089033)
- Grape Seed Proanthocyanidins inhibits the reaction [Cisplatin results in decreased activity of CAT protein] (PMID 28371137)
- Grape Seed Proanthocyanidins inhibits the reaction [Doxorubicin results in decreased expression of CAT protein] (PMID 19767888)
- CYP2E1 protein results in increased metabolism of Grape Seed Proanthocyanidins (PMID 11330834)
- [Grape Seed Proanthocyanidins results in decreased activity of CYP2E1 protein] which results in decreased hydroxylation of aniline (PMID 11330834)
- Grape Seed Proanthocyanidins inhibits the reaction [[Cadmium Chloride results in increased abundance of Cadmium] which results in decreased activity of G6PD protein] (PMID 26089033)
- Grape Seed Proanthocyanidins inhibits the reaction [[Cadmium Chloride results in increased abundance of Cadmium] which results in increased activity of GGT1 protein] (PMID 26089033)
- Grape Seed Proanthocyanidins inhibits the reaction [aristolochic acid I results in increased activity of GPT protein] (PMID 35850572)
- Grape Seed Proanthocyanidins inhibits the reaction [[Cadmium Chloride results in increased abundance of Cadmium] which results in increased activity of GPT protein] (PMID 26089033)
- Grape Seed Proanthocyanidins inhibits the reaction [Cisplatin results in increased expression of GPT protein] (PMID 28371137)
- Grape Seed Proanthocyanidins inhibits the reaction [[Cadmium Chloride results in increased abundance of Cadmium] which results in decreased activity of GSR protein] (PMID 26089033)
- Grape Seed Proanthocyanidins inhibits the reaction [Lead results in decreased expression of HMOX1 protein] (PMID 29630945)
- Grape Seed Proanthocyanidins inhibits the reaction [Cisplatin results in increased expression of IL1B protein] (PMID 28371137)
- Grape Seed Proanthocyanidins inhibits the reaction [Cisplatin results in increased expression of IL6 protein] (PMID 28371137)
- Grape Seed Proanthocyanidins inhibits the reaction [Nickel results in increased expression of KIT protein] (PMID 21417627)
- Grape Seed Proanthocyanidins inhibits the reaction [Lead results in decreased expression of NFE2L2 protein] (PMID 29630945)
- NFE2L2 protein affects the reaction [Grape Seed Proanthocyanidins inhibits the reaction [Lead results in decreased expression of SQSTM1 protein]] (PMID 29630945)
- Grape Seed Proanthocyanidins inhibits the reaction [Cisplatin results in increased expression of NOS2 mRNA] (PMID 28371137)
- Grape Seed Proanthocyanidins inhibits the reaction [Lead results in decreased expression of NQO1 protein] (PMID 29630945)
- Grape Seed Proanthocyanidins inhibits the reaction [aristolochic acid I results in decreased expression of PIK3CB mRNA] (PMID 35850572)
- Grape Seed Proanthocyanidins inhibits the reaction [bisphenol A results in increased expression of PTGS2 mRNA] (PMID 34505250)
- Grape Seed Proanthocyanidins inhibits the reaction [Cisplatin results in increased expression of PTGS2 mRNA] (PMID 28371137)
- Grape Seed Proanthocyanidins inhibits the reaction [Lead results in decreased expression of SQSTM1 protein] (PMID 29630945)
- Grape Seed Proanthocyanidins inhibits the reaction [Cisplatin results in increased expression of TLR4 mRNA] (PMID 28371137)
- Grape Seed Proanthocyanidins inhibits the reaction [bisphenol A results in increased expression of TNF mRNA] (PMID 34505250)
- Grape Seed Proanthocyanidins inhibits the reaction [Cisplatin results in increased expression of TNF protein] (PMID 28371137)
- Grape Seed Proanthocyanidins inhibits the reaction [Lead results in increased expression of TNF protein] (PMID 29630945)
- Grape Seed Proanthocyanidins inhibits the reaction [bisphenol A results in increased expression of TP53 mRNA] (PMID 34505250)
- Grape Seed Proanthocyanidins inhibits the reaction [Lead results in increased expression of TP53 protein] (PMID 29630945)

Effects on cell and tissue processes:
- Grape Seed Proanthocyanidins inhibits the reaction [bisphenol A affects acetylcholinesterase activity], in Brain (PMID 34505250)
- Grape Seed Proanthocyanidins inhibits the reaction [[Cadmium Chloride results in increased abundance of Cadmium] which results in increased acid phosphatase activity], in Plasma (PMID 26089033)
- Grape Seed Proanthocyanidins inhibits the reaction [[Cadmium Chloride results in increased abundance of Cadmium] which results in decreased alkaline phosphatase activity], in Plasma (PMID 26089033)
- Grape Seed Proanthocyanidins inhibits the reaction [aristolochic acid I results in increased apoptotic process], in Liver (PMID 35850572)
- Grape Seed Proanthocyanidins inhibits the reaction [Lead results in increased apoptotic process], in Lung, Alveolar Epithelial Cells (PMID 29630945)
- Grape Seed Proanthocyanidins inhibits the reaction [[[Cadmium Chloride results in increased abundance of Cadmium] which affects cellular calcium ion homeostasis] which results in increased abundance of Calcium], in Erythrocytes (PMID 26089033)
- Grape Seed Proanthocyanidins inhibits the reaction [[[Cadmium Chloride results in increased abundance of Cadmium] which affects cellular iron ion homeostasis] which results in increased abundance of Iron], in Erythrocytes (PMID 26089033)
- Grape Seed Proanthocyanidins results in increased cellular metabolic process, in Kidney, Fibroblasts, Cell Line (PMID 31874164)
- [Grape Seed Proanthocyanidins affects cholesterol homeostasis] which results in increased abundance of Cholesterol, HDL, in Serum (PMID 34505250)
- Grape Seed Proanthocyanidins inhibits the reaction [[bisphenol A affects cholesterol homeostasis] which results in decreased abundance of Cholesterol, HDL], in Serum (PMID 34505250)
- Grape Seed Proanthocyanidins inhibits the reaction [[bisphenol A affects cholesterol homeostasis] which results in increased abundance of Cholesterol], in Serum (PMID 34505250)
- Grape Seed Proanthocyanidins inhibits the reaction [[bisphenol A affects cholesterol homeostasis] which results in increased abundance of Cholesterol, LDL], in Serum (PMID 34505250)
- Grape Seed Proanthocyanidins inhibits the reaction [[aristolochic acid I results in increased detection of oxidative stress] which results in increased abundance of Malondialdehyde], in Liver (PMID 35850572)
- Grape Seed Proanthocyanidins inhibits the reaction [[[Cadmium Chloride results in increased abundance of Cadmium] which results in increased detection of oxidative stress] which results in increased abundance of Malondialdehyde], in Erythrocytes, Membranes (PMID 26089033)
- Grape Seed Proanthocyanidins inhibits the reaction [[[Cadmium Chloride results in increased abundance of Cadmium] which results in increased detection of oxidative stress] which results in increased abundance of Nitric Oxide], in Erythrocytes, Membranes (PMID 26089033)
- Grape Seed Proanthocyanidins inhibits the reaction [[[Cadmium Chloride results in increased abundance of Cadmium] which results in increased detection of oxidative stress] which results in increased protein oxidation], in Erythrocytes, Membranes (PMID 26089033)
- Grape Seed Proanthocyanidins inhibits the reaction [[Cadmium Chloride results in increased abundance of Cadmium] which affects DNA catabolic process, endonucleolytic], in Lymphocytes (PMID 26089033)
- Grape Seed Proanthocyanidins inhibits the reaction [[bisphenol A affects dopamine metabolic process] which affects the abundance of Dopamine], in Brain (PMID 34505250)
- Grape Seed Proanthocyanidins inhibits the reaction [Lead results in decreased glutamate-cysteine ligase activity], in Lung (PMID 29630945)
- Grape Seed Proanthocyanidins inhibits the reaction [Cisplatin results in decreased glutathione biosynthetic process], in Liver (PMID 28371137)
- Grape Seed Proanthocyanidins inhibits the reaction [Lead results in decreased glutathione biosynthetic process], in Lung (PMID 29630945)
- Grape Seed Proanthocyanidins inhibits the reaction [[aristolochic acid I affects glutathione metabolic process] which results in decreased abundance of Glutathione], in Liver (PMID 35850572)
- Grape Seed Proanthocyanidins inhibits the reaction [[[Cadmium Chloride results in increased abundance of Cadmium] which affects glutathione metabolic process] which results in decreased abundance of Glutathione], in Plasma (PMID 26089033)
- Grape Seed Proanthocyanidins inhibits the reaction [[[Cadmium Chloride results in increased abundance of Cadmium] which affects glutathione metabolic process] which results in decreased abundance of Glutathione], in Erythrocytes, Membranes (PMID 26089033)
- Grape Seed Proanthocyanidins inhibits the reaction [aristolochic acid I results in decreased glutathione peroxidase activity], in Liver (PMID 35850572)
- Grape Seed Proanthocyanidins inhibits the reaction [[Cadmium Chloride results in increased abundance of Cadmium] which results in decreased glutathione peroxidase activity], in Erythrocytes, Membranes (PMID 26089033)
- Grape Seed Proanthocyanidins inhibits the reaction [Cisplatin results in decreased glutathione peroxidase activity], in Liver (PMID 28371137)
- Grape Seed Proanthocyanidins inhibits the reaction [bisphenol A results in decreased glutathione transferase activity], in Brain (PMID 34505250)
- Grape Seed Proanthocyanidins inhibits the reaction [[Cadmium Chloride results in increased abundance of Cadmium] which results in decreased glutathione transferase activity], in Erythrocytes, Membranes (PMID 26089033)
- Grape Seed Proanthocyanidins inhibits the reaction [[[Cadmium Chloride results in increased abundance of Cadmium] which affects hydrogen peroxide metabolic process] which results in increased abundance of Hydrogen Peroxide], in Erythrocytes (PMID 26089033)
- Grape Seed Proanthocyanidins inhibits the reaction [Lead results in increased inflammatory response], in Lung (PMID 29630945)
- Grape Seed Proanthocyanidins inhibits the reaction [[[Cadmium Chloride results in increased abundance of Cadmium] which affects L-ascorbic acid metabolic process] which results in decreased abundance of Ascorbic Acid], in Plasma (PMID 26089033)
- Grape Seed Proanthocyanidins inhibits the reaction [[[Cadmium Chloride results in increased abundance of Cadmium] which affects L-ascorbic acid metabolic process] which results in decreased abundance of Ascorbic Acid], in Erythrocytes, Membranes (PMID 26089033)
- Grape Seed Proanthocyanidins inhibits the reaction [aristolochic acid I results in increased L-aspartate:2-oxoglutarate aminotransferase activity], in Serum (PMID 35850572)
- Grape Seed Proanthocyanidins inhibits the reaction [[Cadmium Chloride results in increased abundance of Cadmium] which results in increased L-aspartate:2-oxoglutarate aminotransferase activity], in Plasma (PMID 26089033)
- Grape Seed Proanthocyanidins inhibits the reaction [aristolochic acid I results in increased leukocyte migration involved in inflammatory response], in Liver (PMID 35850572)
- Grape Seed Proanthocyanidins inhibits the reaction [Cisplatin results in increased leukocyte migration involved in inflammatory response], in Bile Ducts, Monocytes (PMID 28371137)
- Grape Seed Proanthocyanidins inhibits the reaction [Cisplatin results in increased lipid catabolic process], in Liver (PMID 28371137)
- Grape Seed Proanthocyanidins inhibits the reaction [Lead results in increased lipid catabolic process], in Lung (PMID 29630945)
- Grape Seed Proanthocyanidins results in decreased lipid catabolic process, in Liver (PMID 28371137)
- Grape Seed Proanthocyanidins inhibits the reaction [[[Cadmium Chloride results in increased abundance of Cadmium] which affects lipid oxidation] which results in increased abundance of Lipid Peroxides], in Plasma (PMID 26089033)
- Grape Seed Proanthocyanidins inhibits the reaction [[[Cadmium Chloride results in increased abundance of Cadmium] which affects lipid oxidation] which results in increased abundance of Thiobarbituric Acid Reactive Substances], in Plasma (PMID 26089033)
- Grape Seed Proanthocyanidins inhibits the reaction [aristolochic acid I results in increased necrotic cell death], in Liver (PMID 35850572)
- Grape Seed Proanthocyanidins inhibits the reaction [bisphenol A results in increased negative regulation of glutathione biosynthetic process], in Brain (PMID 34505250)
- Grape Seed Proanthocyanidins inhibits the reaction [bisphenol A results in increased negative regulation of glutathione peroxidase activity], in Brain (PMID 34505250)
- Grape Seed Proanthocyanidins inhibits the reaction [bisphenol A results in increased negative regulation of superoxide dismutase activity], in Brain (PMID 34505250)
- Grape Seed Proanthocyanidins inhibits the reaction [Cisplatin results in increased nitric oxide biosynthetic process], in Liver (PMID 28371137)
- Grape Seed Proanthocyanidins inhibits the reaction [[[Cadmium Chloride results in increased abundance of Cadmium] which affects nitric oxide metabolic process] which results in increased abundance of Nitric Oxide], in Plasma (PMID 26089033)
- Grape Seed Proanthocyanidins results in increased positive regulation of glutathione peroxidase activity, in Brain (PMID 34505250)
- Grape Seed Proanthocyanidins inhibits the reaction [bisphenol A results in increased positive regulation of nitric oxide biosynthetic process], in Brain (PMID 34505250)
- Grape Seed Proanthocyanidins inhibits the reaction [[Cadmium Chloride results in increased abundance of Cadmium] which results in increased protein oxidation], in Erythrocytes, Membranes (PMID 26089033)
- Grape Seed Proanthocyanidins results in decreased proton-transporting ATPase activity, rotational mechanism, in Brain, Mitochondria (PMID 10882397)
- Grape Seed Proanthocyanidins inhibits the reaction [[Cadmium Chloride results in increased abundance of Cadmium] which results in decreased P-type calcium transporter activity], in Erythrocytes, Membranes (PMID 26089033)
- Grape Seed Proanthocyanidins inhibits the reaction [[Cadmium Chloride results in increased abundance of Cadmium] which results in decreased P-type magnesium transporter activity], in Erythrocytes, Membranes (PMID 26089033)
- Grape Seed Proanthocyanidins inhibits the reaction [[Cadmium Chloride results in increased abundance of Cadmium] which results in decreased P-type sodium:potassium-exchanging transporter activity], in Erythrocytes, Membranes (PMID 26089033)
- Grape Seed Proanthocyanidins inhibits the reaction [aristolochic acid I affects regulation of cell size], in Hepatocytes (PMID 35850572)
- Grape Seed Proanthocyanidins inhibits the reaction [[bisphenol A affects serotonin metabolic process] which affects the abundance of Serotonin], in Brain (PMID 34505250)
- Grape Seed Proanthocyanidins inhibits the reaction [aristolochic acid I results in decreased superoxide dismutase activity], in Liver (PMID 35850572)
- Grape Seed Proanthocyanidins inhibits the reaction [[Cadmium Chloride results in increased abundance of Cadmium] which results in decreased superoxide dismutase activity], in Erythrocytes, Membranes (PMID 26089033)
- Grape Seed Proanthocyanidins inhibits the reaction [Cisplatin results in decreased superoxide dismutase activity], in Liver (PMID 28371137)
- Grape Seed Proanthocyanidins inhibits the reaction [Lead results in decreased superoxide dismutase activity], in Lung (PMID 29630945)
- Grape Seed Proanthocyanidins inhibits the reaction [[[Cadmium Chloride results in increased abundance of Cadmium] which affects vitamin E metabolic process] which results in decreased abundance of Vitamin E], in Plasma (PMID 26089033)
